Possible Homo sapiens genes, matched automatically to the figure's text: GPI, PGM3, GALK2, UAP1, GALE, OGA

Caption: O‑GlcNAcylation serves as a central metabolic integrator and cellular nutrient sensor. O‑GlcNAcylation is a dynamic post‑translational modification whose donor substrate, UDP‑GlcNAc, is synthesised via the hexosamine biosynthesis pathway (HBP). This figure illustrates how the HBP integrates and senses key precursors derived from glucose, amino acid (glutamine), fatty acid and nucleotide metabolism, thereby establishing O‑GlcNAcylation as a critical intracellular ‘nutrient and stress sensor’. Extracellular glucose (Glc) enters the cytosol via glucose transporters (GLUTs), is phosphorylated by hexokinase (HK) to glucose‑6‑phosphate (Glc‑6‑P) and then converted by phosphoglucose isomerase (GPI) to fructose‑6‑phosphate (Fruc‑6‑P). The rate‑limiting enzyme glutamine: fructose‑6‑phosphate amidotransferase (GFAT) uses the amino group from glutamine to convert Fruc‑6‑P into glucosamine‑6‑phosphate (GlcN‑6‑P). Acetyl‑CoA (derived from fatty acid metabolism) is then utilised by N‑acetylglucosamine‑6‑phosphate synthase (GNPNAT) to generate N‑acetylglucosamine‑6‑phosphate (GlcNAc‑6‑P). GlcNAc‑6‑P is converted to GlcNAc‑1‑P by phosphoacetylglucosamine mutase (PGM3) and finally, with uridine triphosphate (UTP, derived from nucleotide metabolism), is catalysed by UDP‑N‑acetylhexosamine pyrophosphorylase (UAP1) to yield UDP‑GlcNAc, the direct donor for O‑GlcNAcylation. The GlcNAc moiety of UDP‑GlcNAc is transferred to serine/threonine residues of target proteins by O‑GlcNAc transferase (OGT). This modification can be hydrolytically removed by O‑GlcNAcase (OGA), maintaining the dynamic equilibrium of protein O‑GlcNAcylation in response to nutrient and metabolic signals
Paper: Regulatory mechanism of O‐linked N‐acetylglucosamine protein modification on autophagy in cancer. Yizhan Li, et al. Clin Transl Med. 2026 Jan;16(1). PMC12808929, F1
Pathway figure: O‑GlcNAcylation serves as a central metabolic integrator and cellular nutrient sensor
